Organism: Salinispora arenicola (strain CNS-205)

Sub-pathway: pyruvate from D-glyceraldehyde 3-phosphate
Step 2 of 5: Phosphoglycerate kinase, gene pgk (Sare_3324), UniProt A8LW18, EC 2.7.2.3
  (2R)-3-phosphoglycerate + ATP = (2R)-3-phospho-glyceroyl phosphate + ADP [RHEA:14801]
  Location: Cytoplasm
  Evidence for the pathway: by sequence model
Step 4 of 5: Enolase, gene eno (Sare_0833), UniProt A8M2Y3, EC 4.2.1.11
  (2R)-2-phosphoglycerate = phosphoenolpyruvate + H2O [RHEA:10164]
  Cofactors: Mg(2+)
  Location: Cytoplasm. Secreted. Cell surface
  Function: Catalyzes the reversible conversion of 2-phosphoglycerate (2-PG) into phosphoenolpyruvate (PEP). It is essential for the degradation of carbohydrates via glycolysis.
  Evidence for the pathway: by sequence model

Pathway: glycolysis (carbohydrate degradation) in Salinispora arenicola (strain CNS-205).
